Organism: Homo sapiens

Regulation collected from pathway and interaction resources:
- PRKN (E3 ubiquitin-protein ligase parkin) inhibits [this gene product] [Lit-BM-17, SIGNOR; PMID 25591737]
- Signalling regulators without a cited paper, each activates [this gene product]: LYN [Wang]
- E2F4 (Transcription factor E2F4) regulates transcription of [this gene product] [HTRIdb; PMID 17531812]
- Small molecules without a cited paper, each acts on [this gene product]: 126941, 2179, 5865, 60838 [CancerDrugsDB]
- Binding partners, no direction known: APP [HINT, HPRD, IntAct, Lit-BM-17, SPIKE; PMID 9338779, 10371197, 15087549, 32814053, 16189514]; TRMT10C [HINT, IntAct, SPIKE; PMID 18984158, 29880640, 33961781, 34489609]

Intercellular roles and location: intracellular

Target: HSD17B10
Identifier: Q99714
Protein name: 3-hydroxyacyl-CoA dehydrogenase type-2